Automatic matches of the figure's words to Homo sapiens gene names (unchecked): JUN, FASLG, MAPK8, MAPK9, MAPK10, FAS

Caption: Schematic of mechanism. Diagram of the proposed mechanism by which irradiation initiates the JNK-c-Jun pathway to upregulate FasL expression and results in normal hepatocyte injury
Paper: Activation of the JNK-c-Jun pathway in response to irradiation facilitates Fas ligand secretion in hepatoma cells and increases hepatocyte injury. Yinying Dong, et al. J Exp Clin Cancer Res. 2016;35:114. PMC4950705, F6
Pathway figure: Schematic of mechanism
